Transport Inner Membrane in Shigella flexneri 5 str. 8401
Subsystem of iSFV_1184, a genome-scale metabolic model of Shigella flexneri 5 str. 8401. It holds 6 reactions and 3 genes.

reaction | equation | compartment | EC | gene rule | PMID
Tartrate facilitated transport periplasm | L-tartrate [periplasm] ⇌ L-tartrate [cytosol] | several | - | - | -
4 hydroxyphenylacetate transport in via proton symport periplasm | 4-Hydroxyphenylacetate [periplasm] + H+ [periplasm] → 4-Hydroxyphenylacetate [cytosol] + H+ [cytosol] | several | - | hpaX | -
Aminoimidazole riboside facilitated transport periplasm | Aminoimidazole-riboside [periplasm] ⇌ Aminoimidazole-riboside [cytosol] | several | - | - | -
L cystine uptake via ABC system periplasm | ATP [cytosol] + L Cystine [periplasm] + H2O [cytosol] → ADP [cytosol] + L Cystine [cytosol] + H+ [cytosol] + Phosphate [cytosol] | several | 3.6.3.21 | - | -
(S)-Propane-1,2-diol facilitated transport (periplasm) | (S)-Propane-1,2-diol [periplasm] ⇌ (S)-Propane-1,2-diol [cytosol] | several | - | glpF | -
Oxaloacetate transport via proton symport 2 H  periplasm | 2 H+ [periplasm] + Oxaloacetate [periplasm] → 2 H+ [cytosol] + Oxaloacetate [cytosol] | several | - | dctA | -

Genes: hpaX, glpF, dctA